Reaction class: C1y-C8x:O2x-*:C1y+C2x-C8x+C8x; C1y-C8x:O2x-*:C1y+C2x-C8x+C8x
KEGG reaction class RC01738 (atom-type changes at the reaction centre, the different atoms and the matched atoms)

## Substrate-product pairs
* Bromobenzene / Bromobenzene-3,4-oxide

## Reactions
* Bromobenzene + NADPH + Oxygen + H+ <=> Bromobenzene-3,4-oxide + NADP+ + H2O (R07066)
